Putative transport protein YidE (yidE, b3685, UniProt P60872)

Organism: Escherichia coli K-12 MG1655
General function: regulation of potassium ion transport

Gene Ontology:
Function: cation transmembrane transporter activity; integral component of membrane; plasma membrane; potassium channel regulator activity; potassium ion transport; regulation of potassium ion transport